Transport, nuclear in Homo sapiens
Subsystem of Recon3D flux-consistent model, a genome-scale metabolic model of Homo sapiens, version 3.01. It holds 71 reactions and 4 genes.

1. 35CGMP Nuclear Transport (35CGMPtn)
   3,5-Cyclic Guanosine Monophosphate [cytosol] <-> 3,5-Cyclic Guanosine Monophosphate [nucleus]

2. Acetyl Coenzyme A Transport, Nuclear (ACCOAtn)
   Acetyl Coenzyme A [cytosol] <-> Acetyl Coenzyme A [nucleus]

3. Acetylcholin Transport, Nuclear through Pores (ACHtn)
   Acetylcholine [nucleus] <-> Acetylcholine [cytosol]

4. N-Acetylneuraminate Nuclear Import (ACNAMtn)
   N-Acetylneuraminate [cytosol] -> N-Acetylneuraminate [nucleus]

5. ATP Diffusion in Nucleus (ATPtn)
   ATP [cytosol] <-> ATP [nucleus]

6. Biocytin Transport, Nuclear (BIOCYTtn)
   Biocytin [cytosol] <-> Biocytin [nucleus]
   Evidence: PMID 16011464, 5867120, 7758201, 8593541

7. Biotin Transport, Nuclear (BTNtn)
   Biotin [cytosol] <-> Biotin [nucleus]
   Evidence: PMID 16011464, 5867120, 7758201, 8593541

8. Choline Transport, Nuclear Through Pores (CHOLtn)
   Choline [cytosol] <-> Choline [nucleus]

9. Transport of Cytidine-5'-Monophosphate-N-Acetyl-Beta-Neuraminate, Nuclear (CMPACNAtn)
   Cytidine-5'-Monophosphate-N-Acetyl-Beta-Neuraminate [nucleus] -> Cytidine-5'-Monophosphate-N-Acetyl-Beta-Neuraminate [cytosol]

10. Transport of Coenzyme A, Nuclear (COAtn)
   CoA [cytosol] <-> CoA [nucleus]

11. Transport of CTP (Diffusion), Nuclear (CTPtn)
   Cytidine-5'-Triphosphate [cytosol] <-> Cytidine-5'-Triphosphate [nucleus]

12. Cytidine Transport in Nucleus (CYTDtn)
   Cytidine [cytosol] <-> Cytidine [nucleus]

13. DATP Diffusion in Nucleus (DATPtn)
   Deoxyadenosine Triphosphate [cytosol] <-> Deoxyadenosine Triphosphate [nucleus]

14. DCTP Diffusion in Nucleus (DCTPtn)
   Deoxycytidine-5'-Triphosphate [cytosol] <-> Deoxycytidine-5'-Triphosphate [nucleus]

15. DGTP Diffusion in Nucleus (DGTPtn)
   Deoxyguanosine-5'-Triphosphate [cytosol] <-> Deoxyguanosine-5'-Triphosphate [nucleus]

16. Transport of dIDP, Nuclear (DIDPtn)
   Deoxyinosine-5'-Diphosphate [cytosol] <-> Deoxyinosine-5'-Diphosphate [nucleus]

17. Transport of dITP, Nuclear (DITPtn)
   Deoxyinosine-5'-Triphosphate [cytosol] <-> Deoxyinosine-5'-Triphosphate [nucleus]

18. Transport of DNAD, Nuclear through Pore (DNADtn)
   Deamino-Nad+ [cytosol] <-> Deamino-Nad+ [nucleus]

19. Transport of dTDP, Nuclear (DTDPtn)
   Deoxythymidine-5'-Diphosphate [cytosol] <-> Deoxythymidine-5'-Diphosphate [nucleus]

20. Transport of dTTP, Nuclear (DTTPtn)
   Deoxythymidine-5'-Triphosphate [cytosol] <-> Deoxythymidine-5'-Triphosphate [nucleus]

21. Transport of dUDP, Nuclear (DUDPtn)
   Deoxyuridine-5'-Diphosphate [cytosol] <-> Deoxyuridine-5'-Diphosphate [nucleus]

22. Transport of dUMP, Nuclear (DUMPtn)
   Deoxyuridine-5'-Monophosphate [cytosol] <-> Deoxyuridine-5'-Monophosphate [nucleus]

23. Transport of Deoxyuridine, Nuclear (DURItn)
   Deoxyuridine [cytosol] <-> Deoxyuridine [nucleus]

24. Transport of GMP, Nuclear (GMPtn)
   Guanosine-5'-Monophosphate [cytosol] <-> Guanosine-5'-Monophosphate [nucleus]

25. Hydrogen Peroxide Nuclear Transport (H2O2tn)
   Hydrogen Peroxide [cytosol] <-> Hydrogen Peroxide [nucleus]
   Evidence: PMID 2989289

26. H2O Transport, Nuclear (H2Otn)
   H2O [nucleus] <-> H2O [cytosol]

27. 4-Hydroxyretinoic Acid Transport, Nuclear (HRETNtn)
   4 Hydroxy Retinoic Acid [cytosol] <-> 4 Hydroxy Retinoic Acid [nucleus]
   Evidence: PMID 1503811

28. Transport of IDP, Nuclear (IDPtn)
   Inosine-5'-Diphosphate [cytosol] <-> Inosine-5'-Diphosphate [nucleus]

29. Transport of ITP, Nuclear (ITPtn)
   Iinosine-5'-Triphosphate [cytosol] <-> Iinosine-5'-Triphosphate [nucleus]

30. Transport of L-Lysine, Nuclear (LYStn)
   L-Lysine [cytosol] <-> L-Lysine [nucleus]

31. Inositol 1, 4-Bisphosphate Nuclear Transport (Diffusion) (MI14Ptn)
   (1R,2R,3R,4R,5R,6S)-2,3,5,6-Tetrahydroxy-4-(Phosphonatooxy)Cyclohexyl Phosphate [cytosol] <-> (1R,2R,3R,4R,5R,6S)-2,3,5,6-Tetrahydroxy-4-(Phosphonatooxy)Cyclohexyl Phosphate [nucleus]

32. Inositol 1-Phosphate Nuclear Transport (Diffusion) (MI1P_Dtn)
   1D-Myo-Inositol 1-Phosphate [cytosol] <-> 1D-Myo-Inositol 1-Phosphate [nucleus]

33. Inositol Hexakisphosphate Nuclear Transport (Diffusion) (MINOHPtn)
   Myo-Inositol Hexakisphosphate [cytosol] <-> Myo-Inositol Hexakisphosphate [nucleus]

34. Transport of NAD, Nuclear Through Pores (NADtn)
   NAD+ [nucleus] <-> NAD+ [cytosol]

35. Transport of Ammonium ion, Nuclear (NH4tn)
   Ammonium [cytosol] <-> Ammonium [nucleus]

36. Transport of Nicotinate D-Ribonucleotide, Nuclear through Pore (NICRNTtn)
   Nicotinate D-Ribonucleotide [cytosol] <-> Nicotinate D-Ribonucleotide [nucleus]

37. Transport of Nicotinamide Ribotide, Nuclear through Pore (NMNtn)
   Nicotinamide Ribotide [cytosol] <-> Nicotinamide Ribotide [nucleus]

38. Transport of peroxide Anion via Diffusion, Nuclear (O2Stn)
   Superoxide [cytosol] <-> Superoxide [nucleus]
   Evidence: PMID 12939409

39. Transport of Oxygen, Nuclear (O2tn)
   Oxygen [cytosol] <-> Oxygen [nucleus]

40. 4-Oxo-Retinoic Acid Transport, Nuclear (ORETNtn)
   4-Oxo-13-Cis-Retinoate [cytosol] <-> 4-Oxo-13-Cis-Retinoate [nucleus]
   Evidence: PMID 1503811

41. 13-Cis-4-Oxo-Retinoic Acid Transport, Nuclear (ORETNtn2)
   13-Cis-Oxo-Retinoic Acid [cytosol] <-> 13-Cis-Oxo-Retinoic Acid [nucleus]
   Evidence: PMID 1503811

42. Phosphatidate Transport, Nuclear (PA_HStn)
   Phosphatidate [cytosol] <-> Phosphatidate [nucleus]

43. Phosphatidylinositol Nuclear Transport (Diffusion) (PAIL_HStn)
   1-Phosphatidyl-1D-Myo-Inositol [cytosol] <-> 1-Phosphatidyl-1D-Myo-Inositol [nucleus]

44. Phosphatidylinositol 4, 5-Bisphosphate Nuclear Transport (Diffusion) (PAIL45P_HStn)
   Phosphatidylinositol 4,5-Bisphosphate [cytosol] <-> Phosphatidylinositol 4,5-Bisphosphate [nucleus]

45. Phosphatidylinositol 4-Phosphate Nuclear Transport (Diffusion) (PAIL4P_HStn)
   1-Phosphatidyl-1D-Myo-Inositol 4-Phosphate [cytosol] <-> 1-Phosphatidyl-1D-Myo-Inositol 4-Phosphate [nucleus]

46. Phosphate Transport, Nuclear (PItn)
   Orthophosphate [nucleus] <-> Orthophosphate [cytosol]

47. 5-Diphosphatidylinositol Pentakisphosphate Nuclear Transport (Diffusion) (PPMI12346Ptn)
   5-Diphosphoinositol Pentakisphosphate [cytosol] <-> 5-Diphosphoinositol Pentakisphosphate [nucleus]

48. Retinoate Transport, Nuclear (RAtn)
   All-Trans-Retinoate [cytosol] <-> All-Trans-Retinoate [nucleus]
   Evidence: PMID 1503811

49. 13-Cis-Retinoic Acid Transport, Nuclear (RAtn3)
   13-Cis-Retinoate [cytosol] <-> 13-Cis-Retinoate [nucleus]
   Evidence: PMID 1503811

50. Uridine Transport in Nucleus (Uritn)
   Uridine [cytosol] <-> Uridine [nucleus]

51. UTP Diffusion in Nucleus (UTPtn)
   Uridine-5'-TrIphosphate [cytosol] <-> Uridine-5'-TrIphosphate [nucleus]

52. Transport Reaction (r1459)
   Diphosphate [cytosol] <-> Diphosphate [nucleus]

53. Tanslocation of 1-Alpha, 25-Dihydroxyvitamin D3 to Nucleus (1a25DHVITD3TRn)
   Calcitriol [cytosol] -> Calcitriol [nucleus]
   Evidence: PMID 16374421
   Note: 1-alpha,25-dihydroxy vitamin D3 binds to the vitamin D binding receptor protein, i.e. Located in the cytosol and together this complex is translocated to the nucelus. There it binds retenoid X-receptor and then to vitamin D response element located in the promotor region of selected genes.

54. Transport of GABA (4ABUTtcn)
   4-Aminobutanoate [cytosol] -> 4-Aminobutanoate [nucleus]
   Note: added during gap-filling, required for GABA role in cell proliferation.

55. UDPgalactose Transport (Nuclear) (UDPGALt2n)
   Uridine-5'-Diphosphate-D-Galactose [cytosol] -> Uridine-5'-Diphosphate-D-Galactose [nucleus]

56. Phosphatidylcholine Scramblase (PCHOL_HStn)
   Phosphatidylcholine [cytosol] <-> Phosphatidylcholine [nucleus]

57. Choline Phosphate Intracellular Transport (CHOLPtn)
   Choline Phosphate [cytosol] <-> Choline Phosphate [nucleus]

58. Sphinganine Intracellular Transport (SPHGNtn)
   Sphinganine [cytosol] <-> Sphinganine [nucleus]

59. Sphingosine Intracellular Transport (SPHINGStn)
   Sphingosine [cytosol] <-> Sphingosine [nucleus]

60. Transport of Gd1A (GDA1tn)
   N-Acetylneuraminosyl-D-Galactosyl-N-Acetyl-D-Galactosaminyl-(N-Acetylneuraminosyl)-D-Galactosyl-D-Glucosylceramide Dianion [cytosol] <-> Gda1 Hs [nucleus]

61. Galactocerebroside Intracellular Transport (GALSIDEtn)
   D-Galactosyl-N-Acylsphingosine [cytosol] <-> D-Galactosyl-N-Acylsphingosine [nucleus]

62. Ceramide Transport Protei (CERT1tn)
   N-Acylsphingosine [cytosol] <-> N-Acylsphingosine [nucleus]

63. Transport of Gd1A (GD1Atn)
   N-Acetylneuraminosyl-D-Galactosyl-N-Acetyl-D-Galactosaminyl-(N-Acetylneuraminosyl)-D-Galactosyl-D-Glucosylceramide Dianion [cytosol] -> N-Acetylneuraminosyl-D-Galactosyl-N-Acetyl-D-Galactosaminyl-(N-Acetylneuraminosyl)-D-Galactosyl-D-Glucosylceramide Dianion [nucleus]

64. HMR 0984 (HMR_0984)
   Arachidonate [cytosol] <-> Arachidonate [nucleus]

65. HMR 1095 (HMR_1095)
   H+ [cytosol] <-> H+ [nucleus]

66. Prostaglandin-Endoperoxide Synthase (HMR_2585), EC 1.14.99.1
   Oxygen + H+ + NADPH + Timnodonic Acid C20:5, N-3 -> H2O + NADP+ + 18R-Hydroxy-5Z,8Z,11Z,14Z,16E-Eicosapentaenoic Acid  (cytosol)
   Genes: PTGS2 or PTGS1

67. HMR 6617 (HMR_6617)
   Reduced Thioredoxin [cytosol] <-> Reduced Thioredoxin [nucleus]

68. HMR 6619 (HMR_6619)
   Oxidized Thioredoxin [cytosol] <-> Oxidized Thioredoxin [nucleus]

69. HMR_7712
   AMP [cytosol] <-> AMP [nucleus]

70. HMR 8476 (HMR_8476)
   Deoxycytidine [cytosol] <-> Deoxycytidine [nucleus]
   Genes: SLC29A1 or SLC29A2
   Evidence: PMID 12838422, 12006583, 14747464, 16595656, 17187757, 17279066, 7479738

71. HMR 9674 (HMR_9674)
   Diglyceride [nucleus] -> Diglyceride [cytosol]

Genes: PTGS2, PTGS1, SLC29A1, SLC29A2